Olfr1354 (MGI:MGI:3031188)
GO-CAM causal activity model. Organism: Mus musculus.

Annotated activities:
- Or7a38 acts causally upstream of or within G protein-coupled receptor signaling pathway [sequence alignment: PMID 14611657]
- Or7a38 acts causally upstream of or within sensory perception of smell [sequence alignment: PMID 14611657]
- Or7a38 has olfactory receptor activity [sequence alignment: PMID 14611657]
Other statements:
- Or7a38 (located in membrane) [sequence alignment: PMID 14611657]